A drug group

## Class
- Blood modifier agent
- DG02016  Hemostatics

This drug group is Carbazochrome.
KEGG drug group DG00173

## Members
- D01864  Carbazochrome (JAN/INN)
- D01525  Carbazochrome sodium sulfonate hydrate (JP19)  <JP>

## Comment
- ATC code: B02BX02
